Pathway figure: Proposed model of the EPHB2 signaling cascade that regulates the synaptic plasticity through the phosphorylation of AKT under neuroinflammation-associated perturbation of glutamatergic transmission
Paper: Perturbation of Ephrin Receptor Signaling and Glutamatergic Transmission in the Hypothalamus in Depression Using Proteomics Integrated With Metabolomics. Yu Wu, et al. Front Neurosci. 2019;13:1359. PMC6928102, F8
Automatic matches of the figure's words to Homo sapiens gene names (unchecked): GLS, GAD1, EFNB1, BDNF
Automatic matches of the figure's words to Mus musculus gene names (unchecked): Gls, Gad1, Efnb1, Bdnf

Caption: Proposed model of the EPHB2 signaling cascade that regulates the synaptic plasticity through the phosphorylation of AKT under neuroinflammation-associated perturbation of glutamatergic transmission. LPS intervention influences the glutamatergic system, including decreased important enzymes of the glutamate metabolic pathway (Glul, Gad1, Gad2), and the elevated pivotal GluN2A receptor of glutamatergic synapse. Additionally, LPS elevates the expression of EPHB2, PSD-95 and phosphorylation of AKT (p-AKT) in the hypothalamus. EPHB2 may regulate neuroinflammation stress vulnerability by modulating synaptic plasticity via possibly facilitating GluN2A traffic, and then activating their specifically interacted protein, PSD-95. Next, the phosphorylation of AKT leads to the impairment of synaptic plasticity and ultimately depressive-like behavior. Molecular symbols with the up red arrow indicate upregulation, while those with the green arrow indicate downregulation in the LPS group compared with that in the CON. The solid black arrow lines show glutamatergic transmission interactions or synaptic plasticity regulation. The gray dotted arrow lines show regulation cited previously.
